salinosporamide A biosynthesis

Source: MetaCyc pathway diagram

Identifier: PWY-6627

Processes:
1. chloride + SAM <=> 5'-chloro-5'-deoxyadenosine + met
   catalysed by: SalL
2. 5'-chloro-5'-deoxyadenosine + phosphate => adenine + 5-chloro-5-deoxyribose 1-phosphate
   catalysed by: SalT
3. 5-chloro-5-deoxyribose 1-phosphate + H2O => phosphate + 5-chloro-5-deoxy-D-ribose
   catalysed by: SalN
4. 5-chloro-5-deoxy-D-ribose + NAD+ => NADH + 5-chloro-5-deoxy-D-ribono-γ-lactone + H+
   catalysed by: SalM
5. H2O + 5-chloro-5-deoxy-D-ribono-γ-lactone => H+ + 5-chloro-5-deoxy-D-ribonate
6. 5-chloro-5-deoxy-D-ribonate => 5-chloro-4-hydroxy-2-oxopentanoate + H2O
   catalysed by: SalH
7. coenzyme A + 2 an oxidized ferredoxin [iron-sulfur] cluster + 5-chloro-4-hydroxy-2-oxopentanoate => CO2 + H+ + 4-chloro-3-hydroxybutyryl-CoA + 2 a reduced ferredoxin [iron-sulfur] cluster
   catalysed by: SalQ
8. 4-chloro-3-hydroxybutyryl-CoA => H2O + 4-chloro-crotonyl-CoA
   catalysed by: SalS
9. 4-chloro-crotonyl-CoA + CO2 + NADH => chloroethylmalonyl-CoA + NAD+
   catalysed by: SalG
10. 3-(cyclohexa-1,3-dien-1-yl)-2-oxopropanoate + A(H2) => 3-[(1S)-cyclohex-3-en-1-yl)]-2-oxopropanoate + A
11. 3-[(1S)-cyclohex-3-en-1-yl)]-2-oxopropanoate + an aminated amino group donor => L-3-cyclohex-2'-enylalanine + a deaminated amino group donor
   catalysed by: SalW
12. chloroethylmalonyl-CoA + H+ + A + acetyl-CoA + L-3-cyclohex-2'-enylalanine => A(H2) + CO2 + salinosporamide A + 2 coenzyme A
   catalysed by: salinosporamide A polyketide synthase (SalB, SalA)
13. chorismate <=> prephenate
   catalysed by: chorismate mutase; AroA (inhibited by prephenate); PheA (inhibited by (S)-2-hydroxyglutarate, 2,4,6-trinitrobenzene sulfonate, phe, prephenate, citrate); AroH (inhibited by prephenate); TyrA (inhibited by tyr, prephenate); chorismate mutase [chloroplast] (needs or is activated by trp [chloroplast]) (inhibited by phe [chloroplast], tyr [chloroplast]); chorismate mutase [chloroplast] (needs or is activated by trp [chloroplast]) (inhibited by tyr [chloroplast], phe [chloroplast])
14. prephenate + A(H2) => A + dehydroprephenate
15. dehydroprephenate + H+ => 3-(cyclohexa-1,3-dien-1-yl)-2-oxopropanoate + CO2 + H2O
   catalysed by: SalX
